Pathway: 1,2-propanediol degradation
Organism: Yersinia enterocolitica serotype O:8 / biotype 1B (strain NCTC 13174 / 8081)

Class: Polyol metabolism

Member: Propionate kinase, gene pduW (YE2747), UniProt A1JTT9, EC 2.7.2.15
  propanoate + ATP = propanoyl phosphate + ADP [RHEA:23148]
  Location: Cytoplasm
  Function: Works with phosphate acetyltransferase (pta) to capture exogenous propionate and regenerate propionyl-CoA during degradation of 1,2-propanediol (1,2-PD).
  Evidence for the pathway: curator inference
